E3 ubiquitin ligase: TRIM56 (tripartite motif containing 56)
Species: Homo sapiens
Database: UbiBrowser, known E3 ligase substrates
Description: E3 family: RING

Substrates (4):
- SAP18 (Sin3A associated protein 18): vFLIP degrades SAP18 through a ubiquitin-proteasome pathway by recruiting E3 ubiquitin ligase TRIM56; PMID 30670829
- VIM (vimentin): RNAi mediated silencing of the candidate ubiquitin in Moody cells and concurrent overexpression of the candidate ubiquitin ligases in SKOV-3 confirmed that TRIM56 is the ubiquitin ligase that is degrading vimentin in Moody cells; PMID 28771721
- MAP3K7 (mitogen-activated protein kinase kinase kinase 7): TRIM56 enhanced the ubiquitination of TAK1, specifically enhanced the M1-linked polyubiquitin chains to TAK1, leading to the tight interactions of the TAK1-IKKα complex.; PMID 35952808
- STING1 (stimulator of interferon response cGAMP interactor 1): PMID 23189823
